MNXR165179: reaction in the MetaNetX namespace

Reaction: acetyl-CoA (MNXM1104266) + digitoxin (MNXM1105847) = 3'''-O-acetyldigitoxin (MNXM35881) + CoA (MNXM727276)
Mass and charge balanced.
Compounds:
- acetyl-CoA (MNXM1104266; chebi:57288), C23H34N7O17P3S, charge -4, SMILES CC(=O)SCCNC(=O)CCNC(=O)[C@H](O)C(C)(C)COP(=O)([O-])OP(=O)([O-])OC[C@H]1O[C@@H](N2C=NC3=C2N=CN=C3N)[C@H](O)[C@@H]1OP(=O)([O-])[O-]
- digitoxin (MNXM1105847; chebi:28544), C41H64O13, charge 0, SMILES C[C@H]1O[C@@H](O[C@H]2[C@@H](O)C[C@H](O[C@H]3[C@@H](O)C[C@H](O[C@H]4CC[C@@]5(C)[C@H](CC[C@@H]6[C@@H]5CC[C@]5(C)[C@@H](C7=CC(=O)OC7)CC[C@]65O)C4)O[C@@H]3C)O[C@@H]2C)C[C@H](O)[C@@H]1O
- 3'''-O-acetyldigitoxin (MNXM35881; chebi:53773), C43H66O14, charge 0, SMILES CC(=O)O[C@H]1C[C@H](O[C@H]2[C@@H](O)C[C@H](O[C@H]3[C@@H](O)C[C@H](O[C@H]4CC[C@@]5(C)[C@H](CC[C@@H]6[C@@H]5CC[C@]5(C)[C@@H](C7=CC(=O)OC7)CC[C@]65O)C4)O[C@@H]3C)O[C@@H]2C)O[C@H](C)[C@H]1O
- CoA (MNXM727276; chebi:57287), C21H32N7O16P3S, charge -4, SMILES CC(C)(COP(=O)([O-])OP(=O)([O-])OC[C@H]1O[C@@H](N2C=NC3=C2N=CN=C3N)[C@H](O)[C@@H]1OP(=O)([O-])[O-])[C@@H](O)C(=O)NCCC(=O)NCCS
EC numbers: 2.3.1.M87

The same reaction in each source database:
- MetaCyc RXN-20970: acetyl-CoA + digitoxin => alpha-acetyldigitoxin + coenzyme A
